Candidate Homo sapiens genes, from OCR of the figure and alias matching: TNF, TRAF2, TRAF3, MLKL, FADD, ITCH, JUN, C2, C3, IL13, SOCS3, FOS, NOD2, SELE
Candidate Mus musculus genes, from OCR of the figure and alias matching: Tnf, Traf2, Traf3, Iap1, tp, Mlkl, Fadd, Itch, Rip, Jun, C2, C3, Il13, Socs3, Fos, Nod2, Sele

Caption: The KEGG pathway enrichment analysis showed that the “host response signature network” is associated with the TNF signaling pathway. The proteins IL6, CSF2, CCL20, IL1B, CXCL1, CXCL3, TNF, CXCL2, MMP9, NFKB1, and ICAM1 of the “host response signature network” are represented as red stars.
Paper: A Computational Approach Identified Andrographolide as a Potential Drug for Suppressing COVID-19-Induced Cytokine Storm. Mohd Rehan, et al. Front Immunol. 2021;12:648250. PMC8264290, F1
Pathway figure: Computational Approach Identified Andrographolide as a Potential Drug for Suppressing COVID-19-Induced Cytokine Storm
